KRR1 (KRR1, small subunit (SSU) processome component, homolog (yeast))
Signalling relations curated in SPIKE. Organism: Homo sapiens.

- Interacts with: EWSR1 (IP) [PMID 16189514, 16713569]; RBM10 (IP) [PMID 16713569]